Ifnz (MGI:MGI:2448469)
GO-CAM causal activity model. Organism: Mus musculus.

Annotated activities:
- Ifnz acts causally upstream of or within apoptotic signaling pathway [direct assay: PMID 10835682]
- Ifnz acts causally upstream of or within regulation of cell cycle [direct assay: PMID 10835682]
- Ifnz acts causally upstream of or within B cell differentiation [direct assay: PMID 10835682]
- Ifnz acts causally upstream of or within cytokine-mediated signaling pathway [direct assay: PMID 10835682]
- Ifnz has type I interferon receptor binding [direct assay: PMID 10835682]